# Ganglioside GT1b(d18:0)

SwissLipids class SLM:000758591.
Synonyms: N-acetyl-alpha-neuraminosyl-(2->3)-beta-D-galactosyl-(1->3)-N-acetyl-beta-D-galactosaminyl-(1->4)-[N-acetyl-alpha-neuraminosyl-(2->8)-N-acetyl-alpha-neuraminosyl-(2->3)]-beta-D-galactosyl-(1->4)-beta-D-glucosyl-(1<->1')-ceramide(d18:0)(3-)
Parent class: Ganglioside GT1b
Formula: C78H129N5O47R
SMILES: [C@@]1(O[C@H]2[C@H]([C@H](O[C@H]([C@@H]2O)O[C@@H]3[C@H](O[C@@H](OC[C@@H]([C@@H](CCCCCCCCCCCCCCC)O)NC(=O)*)[C@@H]([C@H]3O)O)CO)CO)O[C@H]4[C@@H]([C@H]([C@@H](O)[C@H](O4)CO)O[C@@H]5O[C@@H]([C@@H]([C@@H]([C@H]5O)O[C@]6(O[C@]([C@@H]([C@H](C6)O)NC(C)=O)([C@@H]([C@@H](CO)O)O)[H])C([O-])=O)O)CO)NC(C)=O)(O[C@]([C@H](NC(=O)C)[C@H](C1)O)([C@@H]([C@H](O[C@]7(O[C@]([C@@H]([C@H](C7)O)NC(C)=O)([C@@H]([C@@H](CO)O)O)[H])C([O-])=O)CO)O)[H])C([O-])=O
ChEBI: CHEBI:141739
Lipid structures in the class: 85